One subsystem of Curated model of A. baumannii ATCC 19606 (BioModels MODEL2406250008), a genome-scale metabolic model of Acinetobacter baumannii ATCC 19606 = CIP 70.34 = JCM 6841: 1 reaction and 8 genes.

1. synthesis of nonadecenoyl-[acyl-carrier protein], EC 1.1.1.100, 1.3.1.9, 2.3.1.41, 2.3.1.180, 4.2.1.-
   Propanoyl-[acyl-carrier protein] + 8 Malonyl-[acyl-carrier protein] + 15 NADPH → 15 NADP+ + Nonadecenoyl-[acyl-carrier protein] + 8 CO2 + 8 Acyl-carrier protein  (cytoplasm)
   Genes: PROKKA_03462 and PROKKA_00604 and (PROKKA_03267 or PROKKA_02588 or PROKKA_02772 or PROKKA_00377) and PROKKA_00091 and PROKKA_02657

Subsystem: Fatty acid biosynthesis (nonadecenoic acid